Reaction catalysed:
- L-lysine = (3R)-3-methyl-D-ornithine
Rhea reactions: L-lysine = (3R)-3-methyl-D-ornithine (RHEA:32759)
Cofactors recorded on its proteins: [4Fe-4S] cluster (2), S-adenosyl-L-methionine (2)
Pathways recorded on its proteins:
- Amino-acid biosynthesis; L-pyrrolysine biosynthesis (2)

Swiss-Prot proteins (2 in 2 organisms):
- Methanosarcina acetivorans (strain ATCC 35395 / DSM 2834 / JCM 12185 / C2A): pylB (Q8TUB9)
- Methanosarcina barkeri (strain Fusaro / DSM 804): pylB (Q46E78)

This is EC 5.4.99.58, methylornithine synthase.
Class: Isomerases (EC 5.-.-.-) > Intramolecular transferases (EC 5.4.-.-) > Transferring other groups (EC 5.4.99.-)
Comments:
- The enzyme is a member of the superfamily of S-adenosyl-L-methionine-dependent radical (radical AdoMet) enzymes.
- Binds a [4Fe-4S] cluster that is coordinated by 3 cysteines and an exchangeable S-adenosyl-L-methionine molecule.
- The reaction is part of the biosynthesis pathway of pyrrolysine, a naturally occurring amino acid found in some archaeal methyltransferases.
